TNFRSF8: innate immunity interactions
Curated in InnateDB. Organism: Homo sapiens.

- TNFRSF8 physically interacts with TNFRSF8 (physical interaction). anti tag coimmunoprecipitation, kidney cell line, PMID 11971184
- TNFRSF8 physically interacts with TRAF1 (physical interaction). gst pull down, fibroblast, kidney cell line, PMID 9168896; two hybrid, PMID 8662842; gst pull down, PMID 8662842
- TNFRSF8 physically interacts with TRAF2 (physical interaction). gst pull down, fibroblast, kidney cell line, PMID 9168896; anti tag coimmunoprecipitation, kidney cell line, PMID 11971184; coimmunoprecipitation, lymphoma cell line, PMID 15093542; two hybrid, PMID 8662842; gst pull down, PMID 8662842; pull down, PMID 8999898
- TNFRSF8 physically interacts with Traf2 (physical interaction). gst pull down, PMID 8790394; two hybrid, PMID 8627180; pull down, PMID 8627180
- TRAF3 physically interacts with TNFRSF8 (physical interaction). gst pull down, fibroblast, kidney cell line, PMID 9168896; two hybrid, PMID 8662842; gst pull down, PMID 8662842
- TRAF5 physically interacts with TNFRSF8 (physical interaction). anti tag coimmunoprecipitation, kidney cell line, PMID 11971184; pull down, PMID 8999898; pull down, PMID 9511754
- Traf1 physically interacts with TNFRSF8 (physical interaction). gst pull down, PMID 8790394; pull down, PMID 8627180; two hybrid, PMID 8627180